# 2-(Octylthio)ethanol
KEGG compound C18863
Also called: 2-Hydroxyethyl octyl sulphide

Properties
  Formula: C10H22OS
  Exact mass: 190.1391
  Mol weight: 190.3461

Classification
  Pesticides > Pesticides > Insecticides > Others

Cross-references
  CAS: 3547-33-9
  PubChem: 124489535
  ChEBI: 82020
